An enzyme

This enzyme is Deleted entry.
EC 3.6.3.45
Class: Hydrolases > Acting on acid anhydrides > Acting on acid anhydrides to catalyse transmembrane movement of substances

Comment
* Deleted entry: steroid-transporting ATPase. Now included with EC 3.6.3.44, xenobiotic-transporting ATPase

History
* EC 3.6.3.45 created 2000, deleted 2006
